Mechanism involved in ZNF703 including the signaling pathway, upstream regulation network and downstream targets
Insights into the pleiotropic roles of ZNF703 in cancer. Shuang Wang, et al. Heliyon. 2023 Sep;9(9):e20140. PMC10559930, F1

The mechanism involved in ZNF703 including the signaling pathway, upstream regulation network and downstream targets. A:The mechanism of ZNF703 in cancer cell proliferation. B: The mechanism of ZNF703 in cancer cell invasion and migration. C: The mechanism of ZNF703 in cancer cell self-renew, drug resistance and therapy.

Possible Homo sapiens genes, matched automatically to the figure's text: ZNF703, CLDN4, MTOR, CDH1, DCAF7, NCOR2, E2F1, RB1
